prednicarbate
Homo sapiens, Comparative Toxicogenomics Database, MeSH C035287

Effects on cell and tissue processes:
- prednicarbate results in decreased apoptotic process, in Epidermis (PMID 11692113)
